ent-isokaurene C2/C3-hydroxylase
EC 1.14.14.76
Class: Oxidoreductases > Acting on paired donors, with incorporation or reduction of molecular oxygen > With reduced flavin or flavoprotein as one donor, and incorporation of one atom of oxygen into the other donor
Systematic name: ent-isokaurene,[reduced NADPH---hemoprotein reductase]:oxygen oxidoreductase (ent-isokaurene-2beta,3beta-diol-forming)
Also called: CYP71Z6; ent-isokaurene C2-hydroxylase

## Reaction
  ent-isokaurene + 2 O2 + 2 [reduced NADPH---hemoprotein reductase] = ent-isokaurene-2beta,3beta-diol + [oxidized NADPH---hemoprotein reductase] + 2 H2O (overall reaction)
  (1a) ent-isokaurene + O2 + [reduced NADPH---hemoprotein reductase] = ent-isokauren-2beta-ol + [oxidized NADPH---hemoprotein reductase] + H2O
  (1b) ent-isokauren-2beta-ol + O2 + [reduced NADPH---hemoprotein reductase] = ent-isokaurene-2beta,3beta-diol + [oxidized NADPH---hemoprotein reductase] + H2O

## Reactions in KEGG
  ent-Isokaurene + 2 Oxygen + 2 [Reduced NADPH---hemoprotein reductase] <=> ent-2alpha,3alpha-Dihydroxyisokaurene + 2 [Oxidized NADPH---hemoprotein reductase] + 2 H2O (R12058)
  ent-Isokaurene + Oxygen + [Reduced NADPH---hemoprotein reductase] <=> ent-2alpha-Hydroxyisokaurene + H2O + [Oxidized NADPH---hemoprotein reductase] (R09861)
  ent-2alpha-Hydroxyisokaurene + Oxygen + [Reduced NADPH---hemoprotein reductase] <=> ent-2alpha,3alpha-Dihydroxyisokaurene + H2O + [Oxidized NADPH---hemoprotein reductase] (R11978)

## Substrates
  ent-isokaurene; O2; [reduced NADPH---hemoprotein reductase]; ent-isokauren-2beta-ol

## Products
  ent-isokaurene-2beta,3beta-diol; [oxidized NADPH---hemoprotein reductase]; H2O; ent-isokauren-2beta-ol

## Pathways
  Diterpenoid biosynthesis (map00904)
  Biosynthesis of secondary metabolites (map01110)

## Comment
  This cytochrome P-450 (heme thiolate) enzyme has been characterized from the plant Oryza sativa (rice). It may be involved in production of oryzadione.

## Orthologs
  ent-isokaurene hydroxylase (CYP71Z6, K16083)

## History
  EC 1.14.14.76 created 2012 as EC 1.14.13.143, transferred 2018 to EC 1.14.14.76

## References
  Wu Y et al. Parsing a multifunctional biosynthetic gene cluster from rice: Biochemical characterization of CYP71Z6 & 7. FEBS Lett 585:3446-51 (2011) PMID:21985968
  Kitaoka N et al. Optimization of recombinant expression enables discovery of novel cytochrome P450 activity in rice diterpenoid biosynthesis. Appl Microbiol Biotechnol 99:7549-58 (2015) PMID:25758958
